Drug: Elosulfase alfa (USAN)
KEGG drug D10333
Also called: Elosulfase alfa (genetical recombination) (JAN); Vimizim (TN)

## Properties
- Formula: C5020H7572N1364O1420S32
- Exact mass: 110707.3291
- Mol weight: 110776.26
- Type: Peptide Enzyme replacement therapy product
- Sequence: APQPPNILLL LMDDMGWGDL GVYGEPSRET PNLDRMAAEG LLFPNFYSAN PLCSPSRAAL LTGRLPIRNG FYTTNAHARN AYTPQEIVGG IPDSEQLLPE LLKKAGYVSK IVGKWHLGHR PQFHPLKHGF DEWFGSPNCH FGPYDNKARP NIPVYRDWEM VGRYYEEFPI NLKTGEANLT QIYLQEALDF IKRQARHHPF FLYWAVDATH APVYASKPFL GTSQRGRYGD AVREIDDSIG KILELLQDLH VADNTFVFFT SDNGAALISA PEQGGSNGPF LCGKQTTFEG GMREPALAWW PGHVTAGQVS HQLGSIMDLF TTSLALAGLT PPSDRAIDGL NLLPTLLQGR LMDRPIFYYR GDTLMAATLG QHKAHFWTWT NSWENFRQGI DFCPGQNVSG VTTHNLEDHT KLPLIFHLGR DPGERFPLSF ASAEYQEALS RITSVVQQHQ EALVPAQPQL NVCNWAVMNW APPGCEKLGK CLTPPESIPK KCLWSH (Disulfide bridge: 282-393, 282'-393', 463-492, 463'-492', 475-481, 475'-481')

## Efficacy
- Lysosomal storage disease treatment, Enzyme replacement (N-acetylgalactosamine-6-sulfatase)

## Diseases
- Mucopolysaccharidosis type IVA

## Targets
- GALNS* [HSA_VAR:2588v1]

## Pathways of the targets
- Glycosaminoglycan degradation (hsa00531)
- Lysosome biogenesis (hsa04142)

## Networks
- Glycosaminoglycan degradation (nt06012)

## Classification
- Anatomical Therapeutic Chemical (ATC) classification > A ALIMENTARY TRACT AND METABOLISM > A16 OTHER ALIMENTARY TRACT AND METABOLISM PRODUCTS > A16A OTHER ALIMENTARY TRACT AND METABOLISM PRODUCTS > A16AB Enzymes > A16AB12 Elosulfase alfa
- USP drug classification > Genetic, Enzyme, or Protein Disorder: Replacement, Modifiers, Treatment > Elosulfase Alfa
- Therapeutic category of drugs in Japan > 3  Agents affecting metabolism > 39  Other agents affecting metabolism > 395  Enzyme preparations > 3959  Others
- Target-based classification of drugs > Enzymes > Hydrolases (EC3) > Sulfatases > GALNS* [HSA_VAR:2588v1]
- New drug approvals in the USA [br08319.html] > New molecular entities and new therapeutic biological products
- New drug approvals in Europe [br08329.html] > European public assessment reports (EPAR) authorised medicine
- New drug approvals in Japan [br08318.html] > Drugs with new active ingredients
- New drug approvals in the USA, Europe and Japan [br08328.html] > Approval dates by FDA, EMA and PMDA
- Pharmacogenomic biomarkers [br08341.html] > Germline mutations in genetic disorder treatments

## Comment
- Therapeutic category: 3959
- ATC code: A16AB12
- Product: D10333<JP/US>

## Cross-references
- CAS: 9025-60-9
- PubChem: 172232427
